OPRD1 (opioid receptor delta 1)
Homo sapiens, PhosphoSitePlus regulatory sites

Protein type: GPCR, family 1; Membrane protein, integral; Membrane protein, multi-pass; Receptor, GPCR
UniProt: P41143

Modified sites with a known effect (2):
- T361 phosphorylation: RERVTACtPSDGPGG | function: receptor inactivation, induced; receptor internalization, induced | PMID 32444688
- S363 phosphorylation: RVTACTPsDGPGGGA | function: receptor inactivation, induced; receptor internalization, induced; receptor desensitization, altered; receptor internalization, altered | PMID 10893226; 17322005; 32444688
